Scott2024 - Genome-scale metabolic model of Clostridium luticellarii (BioModels MODEL2411260001): Benzoxazinoid biosynthesis
Organism: Clostridium luticellarii
1 reaction and 1 gene.
The model assigns no subsystems; reactions are grouped by the KEGG pathway of their KEGG reaction, so a group may be only a fragment of its pathway.

reaction | equation | compartment | EC | gene rule | PMID
TRPS3: Tryptophan synthase (indoleglycerol phosphate) | C'-(3-Indolyl)-glycerol 3-phosphate -> Glyceraldehyde 3-phosphate + Indole | cytosol | 4.1.2.8, 4.2.1.20 | CLJU_RS07905 [PRR82485.1] | -